Reaction: UDP + alpha-D-galactosyl-(1->3)-lipopolysaccharide = UDP-alpha-D-galactose + Lipopolysaccharide
Not balanced or not checked.

The same reaction in each source database:
- SABIO-RK: UDPgalactose + Lipopolysaccharide = UDP + 1,3-alpha-D-Galactosyllipopolysaccharide

Names: lipopolysaccharide 3-alpha-galactosyltransferase
EC numbers: 2.4.1.44 (lipopolysaccharide 3-alpha-galactosyltransferase)
Source identifiers: SABIO-RK 2036
MetaNetX MNXR132659
